RPN1: innate immunity interactions
Curated in InnateDB. Organism: Homo sapiens.

- ADRB2 physically associates with RPN1 (physical association). coimmunoprecipitation, epithelial cell, embryonic kidney cell line, PMID 23798571
- RNF2 (RING1B) physically associates with RPN1 (physical association). anti bait coimmunoprecipitation, epithelial cell, prostate gland, PMID 24457600